Inhibition, Na+/I- symporter (NIS) leads to Thyroid hormone synthesis, Decreased
Key event relationship 552, AOP-Wiki
Upstream event: Inhibition, Na+/I- symporter (NIS)
Downstream event: Thyroid hormone synthesis, Decreased

Taxa (evidence): rat, mouse

Part of:
- XX Inhibition of Sodium Iodide Symporter and Subsequent Adverse Neurodevelopmental Outcomes in Mammals (AOP 65)
- Inhibition of iodide pump activity leading to follicular cell adenomas and carcinomas (in rat and mouse) (AOP 110)